EutR regulon
Burkholderia cepacia AMMD, RegPrecise 3

Biological process: Ectoine utilization
Regulator family: GntR/MocR
Regulator locus tag: Bamb_6017
Regulog: EutR - Burkholderia
Regulator type: Transcription factor
Size: 8 genes in 2 operons
Method: comparative genomics reconstruction; positions are relative to the first gene's start codon

Regulated operons:
- eutB-eutC-eutD-eutE-doeX-doeC-doeD. Site: AATGTACCAGGACATT at -75 (score 5.5). Genes: eutB (Bamb_6018): ectoine utilization protein, threonine dehydratase (EC 4.3.1.19); eutC (Bamb_6019): ectoine utilization protein EutC; eutD (Bamb_6020): ectoine utilization protein EutD, dipeptidase; eutE (Bamb_6021): ectoine utilization protein EutE, deacylase; doeX (Bamb_6022): Transcriptional regulator, AsnC family; doeC (Bamb_6023): NAD-dependent aldehyde dehydrogenase; doeD (Bamb_6024): Gamma-aminobutyrate:alpha-ketoglutarate aminotransferase (EC 2.6.1.19).
- eutR. Site: ATTGCACTAGGACAAT at -71 (score 5.6). Genes: eutR (Bamb_6017): Transcriptional regulator of ectoine utilization, GntR family.
